Relations of Homo sapiens THAP12P8 in Comparative Toxicogenomics Database, through Pathway Commons

THAP12P8 is affected by sodium arsenite [PMID 34032870].